Disease: Santavuori-Haltia disease
KEGG disease H02277
Also called: Infantile neuronal ceroid lipofuscinosis
Category: Inherited metabolic disorder, Lysosomal disease

Santavuori-Haltia disease, also known as the infantile neuronal ceroid lipofuscinosis (INCL), is a rare but one of the most lethal inherited neurodegenerative lysosome storage disorders of childhood. Patients are normal at birth but by 2 years of age they manifest complete retinal blindness and by age four they would be brain-dead. It is caused by inactivating mutations in the palmitoyl-protein thioesterase-1 (PPT1) gene.

[Genes]
  PPT1 (palmitoyl-protein thioesterase 1)

[Pathways]
  Fatty acid metabolism (hsa01212)
  Fatty acid elongation (hsa00062)
  Lysosome (hsa04142)

[Parent group]
  Neuronal ceroid lipofuscinosis
  Progressive myoclonic epilepsy
  Lysosomal storage disease

[Classification]
  Human diseases in ICD-11 classification > 05 Endocrine, nutritional or metabolic diseases > Metabolic disorders > Inborn errors of metabolism > 5C56  Lysosomal diseases

[Cross-references]
  ICD-11: 5C56.1
  MeSH: C564953
  OMIM: 256730

[References]
  Santavuori P et al. Infantile type of so-called neuronal ceroid-lipofuscinosis. Dev Med Child Neurol 16:644-53 (1974) PMID:4371326
  Kim SJ et al. Palmitoyl-protein thioesterase-1 deficiency leads to the activation of caspase-9 and contributes to rapid neurodegeneration in INCL. Hum Mol Genet 15:1580-6 (2006) doi:10.1093/hmg/ddl078
